Itga1
Organism: Rattus norvegicus
Protein name: Integrin alpha-1

Ligands in cell-cell communication lists:
- Adam9: listed by ConnectomeDB2025; inferred from the human pair; PMID 15361064
- Col1a1 (Collagen alpha-1(I) chain): listed by ConnectomeDB2025; inferred from the human pair; PMID 16043429
- Col1a2 (Collagen alpha-2(I) chain): listed by ConnectomeDB2025; inferred from the human pair; PMID 16043429
- Col2a1 (Collagen alpha-1(II) chain): listed by ConnectomeDB2025; inferred from the human pair; PMID 16043429
- Col3a1 (Collagen alpha-1(III) chain): listed by ConnectomeDB2025; inferred from the human pair; PMID 16043429
- Col4a1: listed by ConnectomeDB2025; inferred from the human pair; PMID 8223488
- Col8a1: listed by ConnectomeDB2025; PMID 10666376
- Lama1: listed by ConnectomeDB2025; inferred from the human pair; PMID 9688542
- Matn1: listed by ConnectomeDB2025; inferred from the human pair; PMID 10196235
- Sema7a: listed by ConnectomeDB2025; inferred from the human pair; PMID 17377534
- Thbs1: listed by ConnectomeDB2025; inferred from the human pair; PMID 40083708